# ywrC regulon

Organism: Bacillus subtilis subsp. subtilis str. 168
Source: Abasy Atlas

Repressed targets (3):
- ywrB (BSU36120), transporter: weak evidence
- ywrC (BSU36110), HTH-type transcriptional regulator YwrC: weak evidence
- ywrA (BSU36130), transporter: weak evidence

Regulator gene: BSU36110, transcriptional negative regulator of chromate transport (Lrp/AsnC family)
